Reaction: 2-methyl-3-oxosuccinate (MNXM1102097) = CO2 (MNXM13) + 2-oxobutanoate (MNXM159)
Not balanced or not checked.
Compounds:
- 2-methyl-3-oxosuccinate (MNXM1102097; biggM:2m3osuc)
- CO2 (MNXM13; chebi:16526), CO2, charge 0, SMILES O=C=O
- 2-oxobutanoate (MNXM159; chebi:16763), C4H5O3, charge -1, SMILES CCC(=O)C(=O)[O-]

The same reaction in each source database:
- BiGG: 2-Oxobutanoate + CO2 CO2 = H+ + 2-methyl-3-oxosuccinate

Names: 2-methyl-3-oxosuccinate decarboxylation
EC numbers: 4.1.1.3 (Transferred entry: 4.1.1.112 and 7.2.4.2)
Source identifiers: BiGG MOSDC
MetaNetX MNXR188447
